Negative regulation of activity of TFAP2 (AP-2) family transcription factors

Organism: Homo sapiens
Source: Reactome R-HSA-8866904; GO: negative regulation of transcription by RNA polymerase II (GO:0000122)

Transcriptional activity of TFAP2 (AP-2) transcription factor family homo- and heterodimers in inhibited by binding of KCTD1 or KCTD15 to the AP-2 transactivation domain (Ding et al. 2009, Zarelli and Dawid 2013). Transcriptional activity of TFAP2A, TFAP2B and TFAP2C is also negatively regulated by SUMOylation mediated by UBE2I (UBC9) (Eloranta and Hurst 2002, Berlato et al. 2011, Impens et al. 2014, Bogachek et al. 2014). Binding of the tumor suppressor WWOX to TFAP2C inhibits TFAP2C translocation to the nucleus (Aqeilan et al. 2004). Transcription of the TFAP2A gene may be inhibited by CREB and E2F1 (Melnikova et al. 2010).
References, PMID: 19115315, 20805990, 15548692, 21375726, 25114211, 24835590, 12072434, 23382213

Part of: Transcriptional regulation by the AP-2 (TFAP2) family of transcription factors

Steps (the source gives no order):

1. SUMOylation of TFAP2A with SUMO1
Reaction: TFAP2A-1 homodimer + 2 SUMO1:C93-UBE2I → 2 UBE2I + SUMO1:TFAP2A-1 homodimer
Location: nucleoplasm
Enzyme or catalyst: SUMO1:C93-UBE2I, SUMO transferase activity (active unit: UBE2I)
UBE2I (UBC9) interacts with TFAP2A, TFAP2B and TFAP2C, and the interaction site has been mapped to the C terminal region of TFAP2C; SUMOylation occurs on lysine-10 (Eloranta and Hurst 2002). As lysine-10 is conserved in TFAP2A and TFAP2B, SUMOylation of these factors is assumed to be on lysine-10 (Eloranta and Hurst 2002; Impens et al. 2014). SUMOylation causes a reduction in AP-2 transcriptional activation function but is required for its repressive function. A dominant negative mutant of UBC9 led to increased activation and reduced repressor function of TFAP2A and C, supporting the role of UBC9 in SUMOylation (Eloranta and Hurst 2002; Berlato et al. 2011). Isoform 1a of TFAP2A is SUMOylated, isoforms 1b and 1c lack lysine 10 and are not SUMOylated (Berlato et al. 2011). TFAP2D and TFAP2E lack lysine-10 and are thus assumed not to be SUMOylated. SUMOylation of TFAP2A blocked its ability to induce the expression of luminal genes and repression of basal genes (Bogachek et al. 2014). Disruption of the sumoylation pathway by knockdown of sumoylation enzymes, mutation of the SUMO-target lysine of TFAP2A, or treatment with sumoylation inhibitors induced MET in basal breast cancers, which was dependent on TFAP2A(Bogachek et al. 2014).
Where:
  TFAP2A-1 homodimer = complex of 2 TFAP2A-1
  SUMO1:C93-UBE2I = complex of SUMO1-C93-UBE2I, UBE2I-G97-SUMO1
  SUMO1-C93-UBE2I: with S-(glycyl)-L-cysteine (Cys-Gly) at 93
  UBE2I-G97-SUMO1: with S-(glycyl)-L-cysteine (Cys-Gly) at 97
  SUMO1:TFAP2A-1 homodimer = complex of 2 SUMO1-K10-TFAP2A-1
  SUMO1-K10-TFAP2A-1: with sumoylated lysine at 10
References, PMID: 21375726, 25114211, 24835590, 12072434
Follows, from another pathway: Transfer of SUMO1 from E1 to UBE2I (UBC9) (in SUMO is transferred from E1 to E2 (UBE2I, UBC9)); AP-2 (TFAP2) transcription factors form homo- and heterodimers (in Activation of the TFAP2 (AP-2) family of transcription factors)

2. SUMOylation of TFAP2B with SUMO1
Reaction: 2 SUMO1:C93-UBE2I + TFAP2B homodimer → 2 UBE2I + SUMO1:TFAP2B homodimer
Location: nucleoplasm
Enzyme or catalyst: SUMO1:C93-UBE2I, SUMO transferase activity (active unit: UBE2I)
UBE2I (UBC9) interacts with the C terminal region of TFAP2B (Eloranta and Hurst 2002). As inferred from TFAP2C, SUMOylation of TFAP2B occurs at lysine in the VKYE motif and. therefore UBC9 is assumed to catalyze the ligation of SUMO1 to TFAP2B.
Where:
  TFAP2B homodimer = complex of 2 TFAP2B
  SUMO1:TFAP2B homodimer = complex of 2 monoSUMO1-K21-TFAP2B
  monoSUMO1-K21-TFAP2B: with sumoylated lysine at 21
References, PMID: 12072434
Follows, from another pathway: Transfer of SUMO1 from E1 to UBE2I (UBC9) (in SUMO is transferred from E1 to E2 (UBE2I, UBC9)); AP-2 (TFAP2) transcription factors form homo- and heterodimers (in Activation of the TFAP2 (AP-2) family of transcription factors)

3. SUMOylation of TFAP2C with SUMO1
Reaction: TFAP2C homodimer + 2 SUMO1:C93-UBE2I → 2 UBE2I + SUMO1:TFAP2C homodimer
Location: nucleoplasm
Enzyme or catalyst: SUMO1:C93-UBE2I, SUMO transferase activity (active unit: UBE2I)
UBE2I (UBC9) interacts with the C-terminal region of TFAP2C (Eloranta and Hurst 2002). SUMOylation of TFAP2C occurs at lysine-10 and causes a reduction in its transcriptional activation activity. A dominant negative mutant of UBC9 led to increased activity of TFAP2C therefore UBC9 is assumed to catalyze the ligation of SUMO1 to TFAP2C.
Where:
  TFAP2C homodimer = complex of 2 TFAP2C
  SUMO1:TFAP2C homodimer = complex of 2 monoSUMO1-K10-TFAP2C
  monoSUMO1-K10-TFAP2C: with sumoylated lysine at 10
References, PMID: 12072434
Follows, from another pathway: Transfer of SUMO1 from E1 to UBE2I (UBC9) (in SUMO is transferred from E1 to E2 (UBE2I, UBC9)); AP-2 (TFAP2) transcription factors form homo- and heterodimers (in Activation of the TFAP2 (AP-2) family of transcription factors)

4. KCTD15 binds TFAP2 homo- and heterodimers
Reaction: TFAP2 homo- and heterodimers + KCTD15 → TFAP2 homo- and heterodimers:KCTD15
Location: nucleoplasm
KCTD15 binds to the transactivation domain of the TFAP2 (AP-2) family transcription factors and inhibits their transcriptional activity without affecting their protein levels, dimerization or nuclear localization. KCTD15-mediated inhibition of TFAP2 inhibits neural crest formation. KCTD15 interaction with TFAP2A was demonstrated using human and zebrafish proteins, while KCTD15 interaction with TFAP2B and TFAP2C is inferred from their ability to inhibit AP-2 reporter activity (Zarelli and Dawid 2013). Based on sequence similarity, it is assumed that TFAP2D and TFAP2E are candidate interaction partners of KCTD15.
Where:
  TFAP2 homo- and heterodimers = complex of 2 TFAP2
  TFAP2 = any of TFAP2A, TFAP2B, TFAP2C, TFAP2D, TFAP2E
  TFAP2 homo- and heterodimers:KCTD15 = complex of TFAP2 homo- and heterodimers, KCTD15
References, PMID: 23382213
Follows, from another pathway: AP-2 (TFAP2) transcription factors form homo- and heterodimers (in Activation of the TFAP2 (AP-2) family of transcription factors)

5. WWOX binds TFAP2C
Reaction: TFAP2C + WWOX → TFAP2C:WWOX
Location: cytosol
The tumor suppressor WWOX associates with TFAP2C (AP-2 gamma) in the cytosol and prevents TFAP2C nuclear translocation and TFAP2C-mediated transcription. WWOX is also able to bind to TFAP2A, but the biological role of this interaction has not been examined (Aqeilan et al. 2004). Low levels of WWOX and high levels of TFAP2C are associated with tamoxifen resistance in breast cancer (Guler et al. 2007).
Where:
  TFAP2C:WWOX = complex of TFAP2C, WWOX
References, PMID: 17947476, 15548692

6. KCTD1 binds TFAP2 homo- and heterodimers
Reaction: TFAP2 homo- and heterodimers + KCTD1 → TFAP2 homo- and heterodimers:KCTD1
Location: nucleoplasm
The BTB domain at the N-terminus of KCTD1 binds to the N-terminal transactivation domain of TFAP2 (AP-2) family transcription factors. Binding of KCTD1 to TFAP2A, TFAP2B and TFAP2C inhibits their transcriptional activity, thus acting as a negative regulator (Ding et al. 2009). Based on sequence similarity, KCTD1 is assumed to interact with TFAP2D and TFAP2E.
Where:
  TFAP2 homo- and heterodimers:KCTD1 = complex of TFAP2 homo- and heterodimers, KCTD1
References, PMID: 19115315
Follows, from another pathway: AP-2 (TFAP2) transcription factors form homo- and heterodimers (in Activation of the TFAP2 (AP-2) family of transcription factors)

Genes (10): KCTD1, KCTD15, SUMO1, TFAP2A, TFAP2B, TFAP2C, TFAP2D, TFAP2E, UBE2I, WWOX